Regulon: TrpR regulon
Organism: Erwinia amylovora ATCC 49946
Source: RegPrecise 3
Regulator type: Transcription factor
Regulation mode: repressor
Size: 8 genes in 3 operons
Method: comparative genomics reconstruction; positions are relative to the first gene's start codon
Biological process: Tryptophan biosynthesis
Effector: Tryptophan
Regulator family: TrpR
Regulator locus tag: EAM_0634
Regulog: TrpR - Enterobacteriales

Regulated operons:
Operon trpR
  Site: TGTACTAGTTAAATAGTATG at -33 (score 6.2)
  trpR (EAM_0634): Trp operon repressor
Operon trpE-trpD-trpD-trpC-trpB-trpA
  Site: CGAACCAGTTAACTAGTACA at -192 (score 6.2)
  trpE (EAM_1877): Anthranilate synthase, aminase component (EC 4.1.3.27)
  trpD (EAM_1878): Anthranilate synthase, amidotransferase component (EC 4.1.3.27) / Anthranilate phosphoribosyltransferase (EC 2.4.2.18)
  trpD (EAM_1879): Anthranilate synthase, amidotransferase component (EC 4.1.3.27) / Anthranilate phosphoribosyltransferase (EC 2.4.2.18)
  trpC (EAM_1880): Indole-3-glycerol phosphate synthase (EC 4.1.1.48) / Phosphoribosylanthranilate isomerase (EC 5.3.1.24)
  trpB (EAM_1881): Tryptophan synthase beta chain (EC 4.2.1.20)
  trpA (EAM_1882): Tryptophan synthase alpha chain (EC 4.2.1.20)
Operon mtr
  Site: TGTACTAGTTCGATGGTGTG at -112 (score 4.8)
  mtr (EAM_1150): Tryptophan-specific transport protein
